Candidate Homo sapiens genes, from OCR of the figure and alias matching: MSC, BMP2, BMP7
Candidate Mus musculus genes, from OCR of the figure and alias matching: Msc, Bmp7, Hif1a, Cle

Caption: A proposed network for BMP signaling in regulating energy metabolism via mTOR and HIF-1. mTORC1 plays important roles in regulating energy metabolism, including (1) promoting a shift from TCA cycle to glycolysis via HIF-1α, (2) increasing flux through the oxidative pentose phosphate pathway and fatty acid synthesis. BMP signaling induces glucose metabolism via mTORC1. BMP-2 and BMP-7 activate mTORC1 in bone marrow stromal cells (BMSCs) and fetal rat calvaria, respectively. BMPs have dual functions in regulating HIF-1α signaling dependent on cell types. For examples, BMP-2 and BMP-9 induce Hif1α expression in mesenchymal stromal cells (MSCs), while BMP-2 downregulates HIF-1α in glioblastoma cells. BMP-mTORC1-HIF-1α signaling increases glycolysis activity in chondrocytes during skeletal development.
Paper: Energy metabolism: A newly emerging target of BMP signaling in bone homeostasis. Jingwen Yang, et al. Bone. ;138:115467-115467. PMC7423769, F4
Pathway figure: Proposed network for BMP signaling in regulating energy metabolism via mTOR and HIF-1
